Regulon: RutR regulon
Species: Mesorhizobium sp. BNC1
Database: RegPrecise 3
Biological process: Pyrimidine utilization
Effector: Uracil
Regulator family: TetR
Regulator locus tag: Meso_2041
Regulog: RutR - Rhizobiales
Regulator type: Transcription factor
Regulation mode: repressor
Size: 16 genes in 4 operons
Method: comparative genomics reconstruction; positions are relative to the first gene's start codon

Regulated operons:
Operon pydX-Meso_2056-pydA
  Site: ATTTGACTGATTGATAAAAA at -64 (score 5.6)
  pydX (Meso_2057): Pyridine nucleotide-disulphide oxidoreductase associated with reductive pyrimidine catabolism
  Meso_2056: Hypothetical protein
  pydA (Meso_2055): Dihydropyrimidine dehydrogenase [NADP+] (EC 1.3.1.2)
Operon rutR
  Site: TTTTGACCGTTTGGACAATC at -130 (score 5.2)
  rutR (Meso_2041): Transcriptional regulator RutR of pyrimidine catabolism, TetR family
Operon pntA-pntB-pntC-cdd-deoD-deoA
  Site: TGTTGACCAAAAGATAAAAT at -18 (score 5.3)
  pntA (Meso_3652): Predicted nucleoside ABC transporter, ATP-binding protein
  pntB (Meso_3653): Predicted nucleoside ABC transporter, permease protein 1
  pntC (Meso_3654): Predicted nucleoside ABC transporter, permease protein 2
  cdd (Meso_3655): Cytidine deaminase (EC 3.5.4.5)
  deoD (Meso_3656): Purine nucleoside phosphorylase (EC 2.4.2.1)
  deoA (Meso_3657): Thymidine phosphorylase (EC 2.4.2.4)
Operon praX-pydC-pytA-pytB-pytC-pytD
  Site: GATTGTCCAAACGGTCAAAA at -88 (score 4.9)
  praX (Meso_2042): Omega-amino acid--pyruvate aminotransferase (EC 2.6.1.18)
  pydC (Meso_2043): Beta-ureidopropionase (EC 3.5.1.6)
  pytA (Meso_2044): Pyrimidine ABC transporter ATP-binding protein
  pytB (Meso_2045): Pyrimidine ABC transporter, permease protein 1
  pytC (Meso_2046): Pyrimidine ABC transporter, permease protein 2
  pytD (Meso_2047): Pyrimidine ABC transporter, substrate-binding protein
